MNXR206140: reaction in the MetaNetX namespace

Reaction: 2 PMF (MNXM01) [side 1] + nitrite (MNXM107) [side 2] + menaquinone-8 (MNXM1370054) [side 2] + H2O (WATER) [side 2] = 2 PMF (MNXM01) [side 2] + menaquinol-8 (MNXM1368770) [side 2] + nitrate (MNXM732398) [side 2]
Mass and charge balanced. Transport between compartments.
Compounds:
- PMF (MNXM01; mnx:PMF), H, charge 1, SMILES [H+]
- nitrite (MNXM107; chebi:16301), NO2, charge -1, SMILES O=N[O-]
- menaquinone-8 (MNXM1370054; chebi:44027), C51H72O2, charge 0, SMILES CC(C)=CCC/C(C)=C/CC/C(C)=C/CC/C(C)=C/CC/C(C)=C/CC/C(C)=C/CC/C(C)=C/CC/C(C)=C/CC1=C(C)C(=O)C2=C(C=CC=C2)C1=O
- H2O (WATER; mnx:WATER), H2O, charge 0, SMILES [H]O[H]
- menaquinol-8 (MNXM1368770; chebi:61684), C51H74O2, charge 0, SMILES CC(C)=CCC/C(C)=C/CC/C(C)=C/CC/C(C)=C/CC/C(C)=C/CC/C(C)=C/CC/C(C)=C/CC/C(C)=C/CC1=C(C)C(O)=C2C=CC=CC2=C1O
- nitrate (MNXM732398; chebi:17632), NO3, charge -1, SMILES O=[N+]([O-])[O-]

The same reaction in each source database:
- VMH NO3R2: 2 h [cytosol] + Menaquinol 8 [cytosol] + Nitrate [cytosol] => Water [cytosol] + 2 h [extracellular] + Menaquinone 8 [cytosol] + Nitrite [cytosol]
- VMH NO3R2pp: 2 h [cytosol] + Menaquinol 8 [cytosol] + Nitrate [cytosol] => Water [cytosol] + 2 h [periplasm] + Menaquinone 8 [cytosol] + Nitrite [cytosol]
